Pathway figure: Schematic presentation of the possible role of bone kynurenic pathway activation in the osteoblast maturation process
Paper: Modulation of the Paracrine Kynurenic System in Bone as a New Regulator of Osteoblastogenesis and Bone Mineral Status in an Animal Model of Chronic Kidney Disease Treated with LP533401. Adrian Mor, et al. Int J Mol Sci. 2020 Sep;21(17):5979. PMC7503245, F8
Possible Homo sapiens genes, matched automatically to the figure's text: ATF4, CCND1, BGLAP, SOST

Caption: Schematic presentation of the possible role of bone kynurenic pathway activation in the osteoblast maturation process. Each value is Spearman’s rank correlation coefficient (R) value between the genes. * p < 0.05, ** p < 0.01, *** p < 0.001 indicate statistically significant values; a negative value indicates an inverse correlation between parameters. ATF4—activating transcription factor 4; Bglap—osteocalcin; KYN—kynurenine; Sost—sclerostin; TDO—tryptophan 2,3-dioxygenase.
